A glycan

Properties
- Mass: 2368.2 (Asn)
- Composition: (Gal)2 (GlcNAc)4 (LFuc)1 (Man)3 (Neu5Ac)1 (Neu5Gc)1 (Asn)1

This glycan is (Gal)2 (GlcNAc)4 (LFuc)1 (Man)3 (Neu5Ac)1 (Neu5Gc)1 (Asn)1.
KEGG glycan G10960

Cross-references
- CCSD
- GlyTouCan: G70511VE
- JCGGDB: JCGG-STR029332
